Synthetic Pathway toward 6
Synthesis of d-Galactose-Substituted Acylsilanes and Acylgermanes. Model Compounds for Visible Light Photoinitiators with Intriguing High Solubility. Lukas Schuh, et al. Organometallics. 2021 May 10;40(9):1185-1189. PMC8155559, SF2
